Organism: Homo sapiens

Ligands in cell-cell communication lists:
1. DUSP18 (Dual specificity protein phosphatase 18): listed by NicheNet v2
2. LAMA1 (Laminin subunit alpha-1): listed by NicheNet v2
3. LAMA2 (Laminin subunit alpha-2): listed by NicheNet v2
4. LAMB2 (Laminin subunit beta-2): listed by NicheNet v2
5. PRND (Prion-like protein doppel): listed by NicheNet v2

Receptor: RPSAP58